Relations of Homo sapiens PPP2R3B in Comparative Toxicogenomics Database, through Pathway Commons
Pathway Commons computed the links between genes from records about chemicals. Many just mean that two genes share a chemical or a treatment in the cited papers.

PPP2R3B has its expression controlled by CYP3A4 [PMID 33884520].
PPP2R3B is affected by CGP 52608 [PMID 28238834]; bisphenol A [PMID 36232920]; calcitriol [PMID 21592394]; chlorpyrifos [PMID 16790487]; copper(II) sulfate [PMID 19549813]; cyfluthrin [PMID 16790487]; diuron [PMID 35967413]; nickel sulfate [PMID 22714537]; ozone [PMID 35430440]; paracetamol [PMID 22230336, 33387578]; testosterone [PMID 21592394]; valproic acid [PMID 29154799].
PPP2R3B is in a complex with RORA.